Organism: Chromohalobacter israelensis (strain ATCC BAA-138 / DSM 3043 / CIP 106854 / NCIMB 13768 / 1H11) (Chromohalobacter salexigens)

Member: 3-deoxy-manno-octulosonate cytidylyltransferase, gene kdsB (Csal_1589), UniProt Q1QX66, EC 2.7.7.38
  3-deoxy-alpha-D-manno-oct-2-ulosonate + CTP = CMP-3-deoxy-beta-D-manno-octulosonate + diphosphate [RHEA:23448]
  Location: Cytoplasm
  Evidence for the pathway: by sequence model

Pathway: lipopolysaccharide biosynthesis (bacterial outer membrane biogenesis) in Chromohalobacter israelensis (strain ATCC BAA-138 / DSM 3043 / CIP 106854 / NCIMB 13768 / 1H11) (Chromohalobacter salexigens).
